MNXR96403: Carnitine C22:6 transferase

Reaction: (4Z,7Z,10Z,13Z,16Z,19Z)-docosahexaenoyl-CoA (MNXM1104405) + (R)-carnitine (MNXM1105737) = CoA (MNXM727276) + Cervonyl carnitine (MNXM8387)
Mass and charge balanced.

The same reaction in each source database:
- BiGG C226CPT1 (Carnitine C22:6 transferase): Coenzyme A + Cervonyl carnitine = L-Carnitine + Cervonyl coenzyme A
- BiGG C226CPT2 (C226 transport into the mitochondria): L-Carnitine + Cervonyl coenzyme A = Coenzyme A + Cervonyl carnitine
